# type III secretion protein F
KEGG ortholog K03221
Symbol: yscF, sctF, ssaG, prgI

[Pathways]
* Bacterial secretion system (map03070)
* Pathogenic Escherichia coli infection (map05130)
* Shigellosis (map05131)
* Salmonella infection (map05132)

[Modules]
* EHEC/EPEC pathogenicity signature, T3SS and effectors (M00542)

[Functional classification]
* KEGG Orthology (KO) > Brite Hierarchies > Protein families: signaling and cellular processes > Secretion system
* Secretion system > Type III secretion system > Type III secretion core apparatus

[Genes in model organisms]
* Pseudomonas aeruginosa PAO1: pscF

[Cross-references]
* TC: 3.A.6.1

[References]
* Michiels T et al. Analysis of virC, an operon involved in the secretion of Yop proteins by Yersinia enterocolitica. J Bacteriol 173:4994-5009 (1991) PMID:1860816
